Pyridoxal 5'-phosphate salvage in Burkholderia mallei (strain ATCC 23344)

Class: Cofactor metabolism

Sub-pathway: pyridoxal 5'-phosphate from pyridoxal
Step 1 of 1: Pyridoxal kinase PdxY, gene pdxY (BMA0582), UniProt Q62LP6, EC 2.7.1.35
  pyridoxal + ATP = pyridoxal 5'-phosphate + ADP + H(+) [RHEA:10224]
  Cofactors: Mg(2+)
  Evidence for the pathway: by sequence model

Sub-pathway: pyridoxal 5'-phosphate from pyridoxamine 5'-phosphate
Step 1 of 1: Pyridoxine/pyridoxamine 5'-phosphate oxidase, gene pdxH (BMA0359), UniProt Q62M91, EC 1.4.3.5
  pyridoxamine 5'-phosphate + O2 + H2O = pyridoxal 5'-phosphate + H2O2 + NH4(+) [RHEA:15817]
  pyridoxine 5'-phosphate + O2 = pyridoxal 5'-phosphate + H2O2 [RHEA:15149]
  Cofactors: FMN
  Evidence for the pathway: by sequence model

Sub-pathway: pyridoxal 5'-phosphate from pyridoxine 5'-phosphate
Step 1 of 1: Pyridoxine/pyridoxamine 5'-phosphate oxidase, gene pdxH (BMA0359), UniProt Q62M91, EC 1.4.3.5
  pyridoxamine 5'-phosphate + O2 + H2O = pyridoxal 5'-phosphate + H2O2 + NH4(+) [RHEA:15817]
  pyridoxine 5'-phosphate + O2 = pyridoxal 5'-phosphate + H2O2 [RHEA:15149]
  Cofactors: FMN
  Function: Catalyzes the oxidation of either pyridoxine 5'-phosphate (PNP) or pyridoxamine 5'-phosphate (PMP) into pyridoxal 5'-phosphate (PLP).
  Evidence for the pathway: by sequence model
